Caption: Schematic summarization of the regulatory roles of AphA in V. alginolyticus. The KEGG pathway analysis was performed with the Kobas 2.0 (). The various pathways and their respective cellular locations, as well as the regulatory roles of AphA, are illustrated with arrows (activation) or bar-ended lines (repression) and are discussed in the text. The inferred stronger inhibition of motilities by LuxR outcompetes CsrB-mediated activation of motilities and is depicted with a thicker bar-ended line. See the related text for detailed explanation.
Paper: Chromatin Immunoprecipitation Sequencing Technology Reveals Global Regulatory Roles of Low-Cell-Density Quorum-Sensing Regulator AphA in the Pathogen Vibrio alginolyticus. Dan Gu, et al. J Bacteriol. 2016 Nov 1;198(21):2985-2999. PMC5055603, F9
Pathway figure: Schematic summarization of the regulatory roles of AphA in V
